# IL17 signalling
Organism: Mus musculus
Source: CellChatDB v2

Ligand -> receptor pairs (+ joins subunits):
Il17a -> Il17ra+Il17rc (secreted signaling; KEGG: mmu04060)
Il17f -> Il17ra+Il17rc (secreted signaling; KEGG: mmu04060)
Il17a+Il17f -> Il17ra+Il17rc (secreted signaling; PMID 24813051)
Il17b -> Il17rb (secreted signaling; KEGG: mmu04060)
Il17c -> Il17ra+Il17re (secreted signaling; KEGG: mmu04060)
Il25 -> Il17ra+Il17rb (secreted signaling; KEGG: mmu04060)

Ligand-side genes: Il17a (Interleukin-17A); Il17b (Interleukin-17B); Il17c (Interleukin-17C); Il17f (Interleukin-17F); Il25 (Interleukin-25)
Receptor genes: Il17ra (Interleukin-17 receptor A); Il17rb (Interleukin-17 receptor B); Il17rc (Interleukin-17 receptor C); Il17re (Interleukin-17 receptor E)